Data on one enzyme class from the literature (BRENDA)
Reaction: an all-trans-polyprenyl diphosphate + 1,4-dihydroxy-2-naphthoate = a demethylmenaquinol + diphosphate + CO2
Natural substrates and products in Mylabris cichorii: octaprenyl diphosphate + 1,4-dihydroxy-2-naphthoate -> a demethylmenaquinol + diphosphate + CO2 [Liao 2015]
Metals and ions in Mylabris cichorii: Mg2+ (required) [Liao 2015]
Function in Mylabris cichorii: the aspartate rich motif N/DDxxD representesbinding sites for prenyl diphosphate via a Mg2+ ion [Liao 2015]; physiological function (the enzyme catalyzes the conversion of 1,4-dihydroxy-2-naphthoate to demethylmenaquinone. This step, prior to the methylation of demethylmenaquinone to menaquinone (vitamin K2), is a key reaction in menaquinone biosynthesis. Menaquinone is an obligatory component of the electron transfer pathway. Enzyme McMenA plays a role in the biosynthesis of cantharidin and ATP in Mylabris cichorii) [Liao 2015]
Localisation in Mylabris cichorii: mitochondrion [Liao 2015]
Source tissue in Mylabris cichorii: female accessory gland (lowest expression level of MenA) [Liao 2015]; foregut [Liao 2015]; hindgut [Liao 2015]; male accessory gland (lowest expression level of MenA) [Liao 2015]; midgut [Liao 2015]; highest expression of McMenA occur during 22-25 days in the sex-separate breeding males, while the lowest expression occur in females at the same time [Liao 2015]; testis (highest expression level of MenA) [Liao 2015]
Variants in Mylabris cichorii: specific double-strand RNA (dsRNA) of McMenA leads to a significant reduction of McMenA mRNA levels [Liao 2015]
Subunits in Mylabris cichorii: x * 37900, about, sequence calculation [Liao 2015]
Molecular weight in Mylabris cichorii: 37900 Da [Liao 2015]
pI in Mylabris cichorii: 8.94 (sequence calculation) [Liao 2015]
Cloning in Mylabris cichorii: gene McMenA, DNA and amino acid sequence determination and analysis, sequence comparison and phylogenetic analysis, quantitative RT-PCR enzyme expression analysis [Liao 2015]
Substrates and products in Micrococcus luteus: farnesyl diphosphate + 1,4-dihydroxy-2-naphthoate -> demethylmenaquinone-3 + phosphate + CO2 [Saito 1981]; farnesyl diphosphate + 1,4-dihydroxy-3-methyl-2-naphthoate -> methylmenaquinone-3 + phosphate + CO2 [Saito 1981]; farnesyl diphosphate + 1-hydroxy-2-naphthoate -> 2-farnesyl-1-naphthol + phosphate + CO2 [Saito 1981]; farnesyl diphosphate + 2-carboxy-4-hydroxy-alpha-tetralone -> demethylmenaquinone-3 + phosphate + CO2 [Saito 1981]; prenyl diphosphates ranging in chain length from C15 to C45 are active as substrates, as are monophosphate esters. Enzyme is specific for the aromatic substrate. Neither 1,4-dihydroxynaphthalene nor its 2-methyl derivative is substrate. Farnesyl diphosphate is the best prenyl donor [Saito 1981]
Metals and ions in Micrococcus luteus: Mg2+ (activation) [Saito 1981]; Mn2+ (activation, less efficient than Mg2+) [Saito 1981]
Activators (+) in Micrococcus luteus: EDTA (maximal activity at 5 mM, inhibition by 20 mM) [Saito 1981]
Inhibitors (-) in Micrococcus luteus: Ca2+ [Saito 1981]; EDTA (maximal activity at 5 mM, inhibition by 20 mM. Mg2+ reactivates) [Saito 1981]
Localisation in Micrococcus luteus: membrane [Saito 1981]
pH optimum in Micrococcus luteus: 7 [Saito 1981]
Inhibitors (-) in Mycobacterium tuberculosis: (R)-1-(4-((3-((4-chlorophenyl)(methoxyimino)methyl)phenoxy)-methyl)piperidin-1-yl)octan-2-yl carbamate (MIC value for Mycobacterium tuberculosis 0.0023 mg/ml) [Debnath 2012]; (R)-1-(4-((3-(4-chlorobenzoyl)phenoxy)methyl)piperidin-1-yl)-octan-2-yl carbamate (MIC value for Mycobacterium tuberculosis 0.0023 mg/ml) [Debnath 2012]; (S)-(2-chloro-4-((1-(2-hydroxyoctyl)piperidin-4-yl)methoxy)-phenyl)(4-chlorophenyl)methanone (MIC value for Mycobacterium tuberculosis 0.0015 mg/ml) [Debnath 2012]; (S)-1-(4-((3-chloro-4-((4-chlorophenyl)(methoxyimino)methyl)-phenoxy)methyl)piperidin-1-yl)octan-2-yl carbamate (MIC value for Mycobacterium tuberculosis 0.0015 mg/ml) [Debnath 2012]; (S)-1-(4-((3-chloro-4-(4-chlorobenzoyl)phenoxy)methyl)-piperidin-1-yl)octan-2-yl carbamate (MIC value for Mycobacterium tuberculosis 0.0015 mg/ml) [Debnath 2012]
IC50 in Mycobacterium tuberculosis: 0.0012 mM for (R)-1-(4-((3-((4-chlorophenyl)(methoxyimino)methyl)phenoxy)-methyl)piperidin-1-yl)octan-2-yl carbamate (pH 8.0, 37°C) [Debnath 2012]; 0.0015 mM for (R)-1-(4-((3-(4-chlorobenzoyl)phenoxy)methyl)piperidin-1-yl)-octan-2-yl carbamate (pH 8.0, 37°C) [Debnath 2012]; 0.0015 mM for (S)-1-(4-((3-chloro-4-(4-chlorobenzoyl)phenoxy)methyl)-piperidin-1-yl)octan-2-yl carbamate (pH 8.0, 37°C) [Debnath 2012]; 0.0015 mM for (S)-1-(4-((3-chloro-4-((4-chlorophenyl)(methoxyimino)methyl)-phenoxy)methyl)piperidin-1-yl)octan-2-yl carbamate (pH 8.0, 37°C) [Debnath 2012]; 0.0035 mM for (S)-(2-chloro-4-((1-(2-hydroxyoctyl)piperidin-4-yl)methoxy)-phenyl)(4-chlorophenyl)methanone (pH 8.0, 37°C) [Debnath 2012]
Substrates and products in Escherichia coli: all-trans-nonaprenyl diphosphate + 1,4-dihydroxy-2-naphthoate + H+ -> demethylmenaquinol-9 + diphosphate + CO2 (all-trans-nonaprenyl diphosphate = solanesyl pyrophosphate) [Shineberg 1976]; no substrate: solanesyl monophosphate [Shineberg 1976]; solanesyl diphosphate + 1,4-dihydroxy-2-naphthoate -> demethylmenaquinone + phosphate + CO2 [Shineberg 1976]; farnesyl diphosphate + 1,4-dihydroxy-2-naphthoate -> ? + phosphate + CO2 [Suvarna 1998]
Metals and ions in Escherichia coli: Mg2+ (required) [Shineberg 1976]
Localisation in Escherichia coli: membrane [Shineberg 1976]

Enzyme: EC 2.5.1.74: 1,4-dihydroxy-2-naphthoate polyprenyltransferase.
Class: Transferases > Transferring alkyl or aryl groups, other than methyl groups > Transferring alkyl or aryl groups, other than methyl groups (only sub-subclass identified to date)
Synonyms: 1,4-dihydroxy-2-naphthoate octaprenyltransferase, MenA
MetaCyc pathways: demethylmenaquinol-4 biosynthesis; demethylmenaquinol-6 biosynthesis I; demethylmenaquinol-8 biosynthesis I; demethylmenaquinol-9 biosynthesis; menaquinol-10 biosynthesis; menaquinol-11 biosynthesis; menaquinol-12 biosynthesis; menaquinol-13 biosynthesis; menaquinol-7 biosynthesis
BRENDA pathways: vitamin K metabolism
Protein in Mylabris cichorii: A0A0U1XZ37 (gene McMenA) [Liao 2015]
Names used in Mylabris cichorii: 1,4-dihydroxy-2-naphthoate octaprenyltransferase [Liao 2015]; MenA [Liao 2015]
Protein in Micrococcus luteus: studied in [Saito 1981]
Protein in Mycobacterium tuberculosis: studied in [Debnath 2012]
Protein in Escherichia coli: studied in [Shineberg 1976]; menA (P32166) [Suvarna 1998]
Names used in Escherichia coli: 1,4-dihydroxy-2-naphthoate octaprenyltransferase [Shineberg 1976]; MenA [Suvarna 1998]

References:
[Shineberg 1976] Shineberg, B.; Young, I.G. Biosynthesis of bacterial menaquinones: the membrane-associated 1,4-dihydroxy-2-naphthoate octaprenyltransferase of Escherichia coli (1976), Biochemistry, 15, 2754-2758.
[Suvarna 1998] Suvarna, K.; Stevenson, D.; Meganathan, R.; Hudspeth, M.E.S. Menaquinone (vitamin K2) biosynthesis: localization and characterization of the menA gene from Escherichia coli (1998), J. Bacteriol., 180, 2782-2787.
[Saito 1981] Saito, Y.; Ogura, K. Biosynthesis of menaquinones. Enzymic prenylation of 1,4-dihydroxy-2-naphthoate by Micrococcus luteus membrane fractions (1981), J. Biochem., 89, 1445-1452.
[Debnath 2012] Debnath, J.; Siricilla, S.; Wan, B.; Crick, D.C.; Lenaerts, A.J.; Franzblau, S.G.; Kurosu, M. Discovery of selective menaquinone biosynthesis inhibitors against Mycobacterium tuberculosis (2012), J. Med. Chem., 55, 3739-3755.
[Liao 2015] Liao, Y.F.; Wang, Y.; Huang, Y.; Zha, S.F.; Liu, J.J.; Wang, Z.K.; Yin, Y.P.; Liao, Y.F.; Wang, Y. Isolation and functional analysis of McMenA, a gene encoding a 1,4-dihydroxy-2-naphthoate octaprenyltransferase in Mylabris cichorii (2015), Arch. Insect Biochem. Physiol., 89, 127-137.